# Intraflagellar transport complex A
Organism: Mus musculus
Complex Portal accession: CPX-5027
Also called: Intraflagellar transport complex A; Intraflagellar transport particle A; Intraciliary transport particle A; IFT complex A; IFT-A complex

IFT particles, composed of the IFT-A and IFT-B (CPX-5022) complexes, enable bidirectional motility along axoneme microtubules essential for the formation (ciliogenesis) and maintenance of cilia that assemble within a membrane projection from the cell surface. Outward or anterograde movement from the cell body to the ciliary tip is powered by kinesin-2 while the inward or retrograde movement back to the cell body is powered by cytoplasmic Dynein-2 motor. Required to recruit Tulp3 (O88413) to primary cilia to allow entry into cilia of G protein-coupled receptors (GPCRs). Interacts with the BBSome complex (CPX-1909) to mediate ciliary transport.

Properties: The complex can be divided into the two subcomplexes: the core subcomplex is composed of Ift122, Ift140 and Wdr19 (Ift144); the non-core subcomplex is composed of Ift43, Wdr35 (Ift121) and Ttc21b (Ift139). The core and non-core subcomplexes are connected by the interaction between Ift122 and the Ift43-Wdr35 dimer.

Gene Ontology: intraciliary transport particle A (GO:0030991); cilium assembly (GO:0060271); intraciliary retrograde transport (GO:0035721); cilium (GO:0005929)

Components:
Ift140 (Intraflagellar transport protein 140 homolog, UniProt E9PY46)
Ttc21b (Tetratricopeptide repeat protein 21B, UniProt Q0HA38)
Wdr19 (WD repeat-containing protein 19, UniProt Q3UGF1)
Ift122 (Intraflagellar transport protein 122 homolog, UniProt Q6NWV3)
Wdr35 (WD repeat-containing protein 35, UniProt Q8BND3)
Ift43 (Intraflagellar transport protein 43 homolog, UniProt Q9DA69)

Evidence: biological system reconstruction evidence based on orthology evidence used in manual assertion (ECO:0005544)
References: PMID 29272450, PMID 23945166, PMID 22118932, PMID 26498262, PMID 27806291